Source: MiMeDB, the Microbial Metabolites Database

Reactions (main precursor => main product)
Dimethylallylpyrophosphate => diphosphate; enzyme: tRNA dimethylallyltransferase; found in 788 microbes, among them Listeria welshimeri, Arthrobacter sp. FB24, Burkholderia cenocepacia, Aeromonas hydrophila, Shewanella sp. ANA-3, Magnetococcus marinus, Syntrophobacter fumaroxidans, Acidothermus cellulolyticus, Gramella forsetii, Mycobacterium ulcerans, Clostridium novyi, Francisella tularensis, Mycobacterium avium, Mycobacterium smegmatis, Bacillus thuringiensis, Campylobacter fetus, Bifidobacterium adolescentis, Escherichia coli, Pelobacter carbinolicus, Candidatus Ruthia magnifica, Paracoccus denitrificans, Chlorobium phaeobacteroides, Yersinia enterocolitica, Azoarcus sp. BH72, Mycobacterium bovis, Neisseria meningitidis, Borrelia turicatae, Arthrobacter aurescens, Shewanella sp. W3-18-1, Shewanella amazonensis, Nocardioides sp. JS614, Psychromonas ingrahamii, Mycobacterium vanbaalenii, Acidovorax citrulli, Marinobacter nauticus, Mycobacterium sp. KMS, Burkholderia mallei, Desulfovibrio vulgaris, Polaromonas naphthalenivorans, Campylobacter jejuni, Acidovorax sp. JS42, Verminephrobacter eiseniae, Halorhodospira halophila, Prochlorococcus marinus, Streptococcus pyogenes, Lactococcus lactis, Methylibium petroleiphilum, Streptococcus salivarius, Shewanella baltica, Clostridium thermocellum, Acinetobacter baumannii, Actinobacillus pleuropneumoniae, Burkholderia pseudomallei, Rhodobacter sphaeroides, Mycobacterium sp. JLS, Shewanella loihica, Saccharopolyspora erythraea, Herminiimonas arsenicoxydans, thermodenitrificans, Desulfotomaculum reducens, Burkholderia vietnamiensis, Corynebacterium glutamicum, Chlorobium phaeovibrioides, Aeromonas salmonicida, Polynucleobacter necessarius, Mycobacterium gilvum, Yersinia pestis, Stutzerimonas stutzeri, Streptococcus suis, Enterobacter sp. 638, Salinispora tropica, Caldicellulosiruptor saccharolyticus, mendocina, Shewanella putrefaciens, Bradyrhizobium sp. ORS278, Orientia tsutsugamushi, Clavibacter michiganensis, Candidatus Vesicomyosocius okutanii, Pelotomaculum thermopropionicum, Bradyrhizobium sp. BTAi1, Dichelobacter nodosus, Vibrio cholerae, Flavobacterium johnsoniae, Dehalococcoides sp. BAV1, Acidiphilium cryptum, Geobacter uraniireducens, Synechococcus sp. WH 7803, Synechococcus sp. RCC307, Clostridium botulinum, Legionella pneumophila, Thermotoga petrophila, Staphylococcus aureus, Clostridium kluyveri, Mycobacterium tuberculosis, Haemophilus influenzae, Roseiflexus sp. RS-1, Sphingomonas wittichii, Limosilactobacillus reuteri, Brucella ovis, Pseudomonas putida, Psychrobacter sp. PRwf-1, Flavobacterium psychrophilum, Bacteroides vulgatus, Parabacteroides distasonis, Thermosipho melanesiensis, beijerinckii, Nitratiruptor sp. SB155-2, Sulfurovum sp. NBC37-1, Janthinobacterium sp. Marseille, Klebsiella pneumoniae, Alkaliphilus metalliredigens, Sinorhizobium medicae, Pseudomonas aeruginosa, Actinobacillus succinogenes, Marinomonas sp. MWYL1, Kineococcus radiotolerans, Ochrobactrum anthropi, pseudotuberculosis, Bacillus cytotoxicus, Campylobacter curvus, Anaeromyxobacter sp. Fw109-5, Fervidobacterium nodosum, Parvibaculum lavamentivorans, Campylobacter hominis, Xanthobacter autotrophicus, Cronobacter sakazakii, Vibrio campbellii, Roseiflexus castenholzii, amyloliquefaciens, Campylobacter concisus, Citrobacter koseri, Streptococcus gordonii, Arcobacter butzleri, Rickettsia canadensis, Rickettsia massiliae, Thermotoga lettingae, Bacillus pumilus, Shewanella sediminis, Serratia proteamaculans, Rickettsia akari, Rickettsia rickettsii, Rickettsia bellii, Shewanella pealeana; source RHEA
Dimethylallylpyrophosphate => diphosphate; enzyme: tRNA dimethylallyltransferase; found in 1 microbe, among them Saccharomyces cerevisiae; source RHEA

Reaction type: Transfer of a dimethylallyl group